Relations of Homo sapiens CSHL1 in Comparative Toxicogenomics Database, through Pathway Commons

CSHL1 is affected by (+)-catechin [PMID 24763279]; Resveratrol [PMID 23557933]; Zinc deficiency [PMID 18356318]; benzo[a]pyrene [PMID 27901495]; beta-naphthoflavone [PMID 32858204]; disodium selenite [PMID 18175754]; pioglitazone [PMID 30031879]; silicon dioxide [PMID 25895662]; valproic acid [PMID 28001369, 29154799].